Published model iCB925: Folate biosynthesis
Organism: an organism that the file does not name
2 reactions and 2 genes.
The model file names no subsystems; reactions are grouped by the subsystem or pathway that their identifiers have in BiGG, VMH, KEGG or MetaCyc, so a group may be only a fragment of its pathway.

- dhnpt → 2ahhmp + gcald in the cytoplasm. Dihydroneopterin aldolase, encoded by Cbei_0207.
- 2ahhmp + 4abz → dhpt + h2o in the cytoplasm. Dihydropteroate synthase, encoded by Cbei_0206.